Text mining of the figure suggests these Homo sapiens genes: NPR1, ZNF346, TMEM37

Caption: Model for / Signal Interaction on GCC-Box-Containing Promoters of -Responsive Genes.Infection by a biotrophic pathogen results in the accumulation of and monomerization of NPR1 through -mediated redox changes in the cell. Monomeric NPR1 is then translocated into the nucleus where it interacts with TGA transcription factors, ultimately leading to the activation of -responsive genes. Expression of a large set of WRKY genes is induced by , some of which can regulate -responsive gene expression. Wounding, such as that caused by insect feeding or infection by a necrotrophic pathogen, results in the accumulation of . Binding of to the SCFCOI1-E3 ubiquitin-ligase complex leads to degradation of JAZ transcriptional repressor proteins via the proteasome, which results in the release of transcriptional activators, such as MYC2, 3, and 4, and EIN3 and EIL1. Subsequently, AP2/ERF transcription factors, such as ORA59 and ERF1, are induced that activate the ERF branch of the pathway. Binding of ERFs to the GCC-box induces -responsive gene expression, which can be suppressed by in an SCFCOI1-JAZ–independent manner. The GCC-box is sufficient for -mediated suppression of -induced gene expression. can negatively affect ORA59 protein accumulation, which provides an explanation for the antagonistic effect of - on -responsive gene expression in wild-type plants. Since mutations in certain TGAs and WRKYs impair / crosstalk, TGAs and WRKYs may play a direct or indirect regulatory role in this process. Solid arrows and inhibition lines indicate established activities or accumulation of compounds; dashed arrows represent hypothesized connections. Red lines indicate activities mediated by the pathway; green lines indicate activities mediated by the pathway.
Paper: Salicylic Acid Suppresses Jasmonic Acid Signaling Downstream of SCFCOI1-JAZ by Targeting GCC Promoter Motifs via Transcription Factor ORA59. Dieuwertje Van der Does, et al. Plant Cell. 2013 Feb;25(2):744-761. PMC3608790, Figure 7
Pathway figure: Model for / Signal Interaction on GCC-Box-Containing Promoters of -Responsive Genes.Infection by a biotrophic pathogen results in the accumulation of  and monomerization of NPR1 through -mediated redox changes in the cell
